Source: MetaCyc pathway diagram

Processes:
1. coenzyme A + 3-hydroxy-5- oxohexanoyl-CoA => acetyl-CoA + (S)-3-hydroxybutanoyl-CoA
   catalysed by: 3-hydroxy-5-oxohexanoyl-CoA thiolase
2. (S)-3-hydroxybutanoyl-CoA <=> H2O + crotonyl-CoA
   catalysed by: Crt (inhibited by crotonyl-CoA); Ech; enoyl-CoA hydratase; crotonyl-CoA hydratase/(S)-3-hydroxybutyryl-CoA dehydrogenase; crotonase
3. crotonyl-CoA + a reduced electron-transfer flavoprotein <=> an oxidized electron-transfer flavoprotein + H+ + butanoyl-CoA
   catalysed by: Bcd; butyryl-CoA dehydrogenase; SCAD
4. butanoyl-CoA + acetate <=> butanoate + acetyl-CoA
   catalysed by: acetate CoA-transferase
5. 3-hydroxy-5- oxohexanoyl-CoA + acetate => acetyl-CoA + 3-hydroxy-5-oxohexanoate
6. acetyl-CoA + phosphate <=> acetyl phosphate + coenzyme A
   catalysed by: phosphate acetyltransferase; Pta; Pta (needs or is activated by K+, ammonium) (inhibited by Na+); phosphotransacetylase; Pta (needs or is activated by pyruvate, phosphoenolpyruvate) (inhibited by phosphoenolpyruvate, ATP, NADPH, ADP, NADH, pyruvate); PduL; Pta [plasma membrane] (needs or is activated by K+ [plasma membrane]) (inhibited by sulfate [plasma membrane], phosphate [plasma membrane], Na+ [plasma membrane], arsenate [plasma membrane]); Cre09.g396650.t1.1 [chloroplast]; EutD (needs or is activated by pyruvate); Pta (needs or is activated by Mg2+, ammonium chloride) (inhibited by ammonium sulfate)
7. ADP + acetyl phosphate <=> acetate + ATP
   catalysed by: acetate kinase; PurT; Ack (needs or is activated by Mg2+) (inhibited by diethylpyrocarbonate, phenylglyoxal); AckA; AckA (needs or is activated by Mg2+) (inhibited by p-chloromercuribenzoate); 129982 [chloroplast]; AckA (needs or is activated by Mn2+) (inhibited by Hg2+, p-hydroxymercuribenzoate); acetate kinase (needs or is activated by Mg2+); EutP; EutQ
8. gallate + H+ <=> pyrogallol + CO2
   catalysed by: gallate decarboxylase (LpdD, LpdC, LpdB); gallate decarboxylase
9. 1,2,3,5-tetrahydroxybenzene + pyrogallol => 1,2,3,5-tetrahydroxybenzene + phloroglucinol
   catalysed by: pyrogallol transhydroxylase (needs or is activated by Fe2+, hydrogen sulfide, Mo2+) (inhibited by p-chloromercuribenzoate)
10. H+ + phloroglucinol + NADPH <=> dihydrophloroglucinol + NADP+
   catalysed by: phloroglucinol reductase (inhibited by diethylpyrocarbonate, p-chloromercuribenzoate, Cu2+, N-ethylmaleimide)
11. H2O + dihydrophloroglucinol => H+ + 3-hydroxy-5-oxohexanoate
   catalysed by: dihydrophloroglucinol hydrolase

Pathway name: gallate degradation III (anaerobic)

Identifier: P3-PWY
